Spironolactone promotes autophagy via inhibiting PI3K/AKT/mTOR signalling pathway and reduce adhesive capacity damage in podocytes under mechanical stress
Spironolactone promotes autophagy via inhibiting PI3K/AKT/mTOR signalling pathway and reduce adhesive capacity damage in podocytes under mechanical stress. Dong Li, et al. Biosci Rep. 2016 Aug;36(4):e00355. PMC4937173, F6

. Current hypothesis on the protective mechanism of spironolactone on podocytic adhesive capacity damage under mechanical stress.
